Candidate Homo sapiens genes, from OCR of the figure and alias matching: FLG, KLK7, CLDN1, TSLP, EOS, NOD2, NOD1, CD14, DEFB1, IRF2, SPRR2G, SPRR2E, SPRR1A, SPRR1B, SPRR2B, SPRR2A, SPRR2F, IVL, SPRR3
Candidate Mus musculus genes, from OCR of the figure and alias matching: Loricrin, Flg, Klk5, Klk7, Cldn1, Tslp, Nod2, Nod1, Cd14, Defb1, Irf2, S100a11, Sprr2g, Sprr2e, Sprr1a, Sprr1b, Sprr2b, S100a9, S100a8, Sprr2f, S100a2, S100a16, Ivl, Sprr3, S100a14

Caption: In this summary of approaches used to date to identify candidate genes for AD, the first consideration is the complex pathology of AD (panel A), which includes defects and damage at the epithelial barrier, and penetration of allergens, microbes, pollutants and irritants into the epidermis and dermis, ultimately interacting with antigen presentation cells (i.e., Langerhans cells and dermal dendritic cells). The ‘brick wall-like’ structure of the stratum corneum is compromised, possibly by defects in genes residing in the epidermal differentiation complex (EDC), including FLG, LOR, LCEs, S100s, SPRRs, SCTE, and SCCE. Additional candidates include tight junctions (TJ), proteins that constitute the “gate” to the passage of water, ions and solutes through the paracellular pathway in the stratum granulosum (i.e., CLDN1). A defective innate immune response (involving, for example, the TLRs, CD14, NOD1, NOD2, DEFB1, and IRF2) may contribute to a heightened IgE-mediated, systemic Th2 response. Combining a candidate gene approach with robust, genomewide gene expression profiling has the potential of both elucidating novel candidates and validating suspected candidates, as illustrated in panel B, in which genes in the EDC on chromosome 1q21 are significantly differentially expressed in a human skin biopsies taken from AD patients compared to healthy nonatopic controls (courtesy L.A. Beck). Candidate genes are selected, and substitutions (i.e., single nucleotide polymorphisms, or SNPs) and simple structural variants (i.e., insertions/deletions, repeats) are genotyped in large populations selected for AD and tests for association are performed.
Paper: An Update on the Genetics of Atopic Dermatitis: Scratching the Surface in 2009. Kathleen C. Barnes. J Allergy Clin Immunol. ;125(1):16-31. PMC2874322, F5
Pathway figure: An Update on the Genetics of Atopic Dermatitis: Scratching the Surface in 2009
